# AT4G17480, palmitoyl protein thioesterase family protein (Arabidopsis thaliana)

Lipid-related gene in the LIPID MAPS Proteome Database (LMP010726). Gene ID 827459. UniProt Q84JI7.

Synonyms: DL4775C; FCAALL.380
GO function: palmitoyl-(protein) hydrolase activity (IEA)
GO process: cellular protein modification process (IEA)
Domains: Alpha/Beta hydrolase fold; Palmitoyl protein thioesterase